Curated chemical-gene interactions, Comparative Toxicogenomics Database
Organism: Bos taurus

The compound results in increased expression of mRNA:
- PENK (PMID 3958720)

The compound results in increased expression of protein alternative form:
- PENK (PMID 3958720)

Interactions in context:
- Barium inhibits the reaction [KCNJ2 protein results in increased transport of the compound] (PMID 10967048)
- Cesium inhibits the reaction [KCNJ2 protein results in increased transport of the compound] (PMID 10967048)
- KCNJ2 protein results in increased transport of the compound (PMID 10967048)

Effects on cell and tissue processes:
- Cinnarizine inhibits the reaction [the compound results in increased catecholamine secretion], in Adrenal Medulla, Chromaffin Cells, Cells, Cultured (PMID 9151946)
- dotarizine inhibits the reaction [the compound results in increased catecholamine secretion], in Adrenal Medulla, Chromaffin Cells, Cells, Cultured (PMID 9151946)
- Flunarizine inhibits the reaction [the compound results in increased catecholamine secretion], in Adrenal Medulla, Chromaffin Cells, Cells, Cultured (PMID 9151946)
- Fluspirilene inhibits the reaction [the compound results in increased catecholamine secretion], in Adrenal Medulla, Chromaffin Cells, Cells, Cultured (PMID 9151946)
- Lidoflazine inhibits the reaction [the compound results in increased catecholamine secretion], in Adrenal Medulla, Chromaffin Cells, Cells, Cultured (PMID 9151946)
- lubeluzole analog inhibits the reaction [the compound results in increased catecholamine secretion], in Adrenal Medulla, Chromaffin Cells, Cells, Cultured (PMID 9151946)
- lubeluzole inhibits the reaction [the compound results in increased catecholamine secretion], in Adrenal Medulla, Chromaffin Cells, Cells, Cultured (PMID 9151946)
- Penfluridol inhibits the reaction [the compound results in increased catecholamine secretion], in Adrenal Medulla, Chromaffin Cells, Cells, Cultured (PMID 9151946)
- the compound results in increased catecholamine secretion, in Adrenal Medulla, Chromaffin Cells, Cells, Cultured (PMID 9151946)
- R 56865 inhibits the reaction [the compound results in increased catecholamine secretion], in Adrenal Medulla, Chromaffin Cells, Cells, Cultured (PMID 9151946)
- sabeluzole affects the reaction [the compound results in increased catecholamine secretion], in Adrenal Medulla, Chromaffin Cells, Cells, Cultured (PMID 9151946)

Compound: Potassium (MeSH D011188)
